Beta-klotho (gene KLB, UniProt Q86Z14, HMDBP12679); also called BKL, BetaKlotho, Klotho beta-like protein

Organism: Homo sapiens
Specific function: Contributes to the transcriptional repression of cholesterol 7-alpha-hydroxylase (CYP7A1), the rate-limiting enzyme in bile acid synthesis. Probably inactive as a glycosidase. Increases the ability of FGFR1 and FGFR4 to bind FGF21 (By similarity).
Domains: Glyco_hydro_1 (PF00232)

Associated metabolites:
Bile acid

Pathways:
Thermogenesis (map04714)

Gene Ontology:
Biological process: carbohydrate metabolic process; MAPK cascade; positive regulation of MAPKKK cascade by fibroblast growth factor receptor signaling pathway; positive regulation of protein kinase B signaling cascade; fibroblast growth factor receptor signaling pathway; positive regulation of cell proliferation
Cellular component: integral to membrane; endoplasmic reticulum; plasma membrane
Molecular function: hydrolase activity, hydrolyzing O-glycosyl compounds; fibroblast growth factor binding; fibroblast growth factor receptor binding

References:
PMID 15489334, PMID 18829467, PMID 19117008